2,4,5,2',5'-pentachlorobiphenyl (part 7 of 17)
Mus musculus, Comparative Toxicogenomics Database, MeSH C009828

- [2,4,4'-trichlorobiphenyl co-treated with 2,5,2',5'-tetrachlorobiphenyl co-treated with 2,4,5,2',5'-pentachlorobiphenyl co-treated with 2,2',3',4,4',5-hexachlorobiphenyl co-treated with 2,4,5,2',4',5'-hexachlorobiphenyl co-treated with PCB 180] results in decreased expression of GRM5 mRNA (PMID 25510870)
- [2,4,4'-trichlorobiphenyl co-treated with 2,5,2',5'-tetrachlorobiphenyl co-treated with 2,4,5,2',5'-pentachlorobiphenyl co-treated with 2,2',3',4,4',5-hexachlorobiphenyl co-treated with 2,4,5,2',4',5'-hexachlorobiphenyl co-treated with PCB 180] results in increased expression of GSDMA2 mRNA (PMID 25510870)
- [2,4,4'-trichlorobiphenyl co-treated with 2,5,2',5'-tetrachlorobiphenyl co-treated with 2,4,5,2',5'-pentachlorobiphenyl co-treated with 2,2',3',4,4',5-hexachlorobiphenyl co-treated with 2,4,5,2',4',5'-hexachlorobiphenyl co-treated with PCB 180] results in decreased expression of GSTA4 mRNA (PMID 25510870)
- [2,4,4'-trichlorobiphenyl co-treated with 2,5,2',5'-tetrachlorobiphenyl co-treated with 2,4,5,2',5'-pentachlorobiphenyl co-treated with 2,2',3',4,4',5-hexachlorobiphenyl co-treated with 2,4,5,2',4',5'-hexachlorobiphenyl co-treated with PCB 180] results in decreased expression of GSTT2 mRNA (PMID 25510870)
- [2,4,4'-trichlorobiphenyl co-treated with 2,5,2',5'-tetrachlorobiphenyl co-treated with 2,4,5,2',5'-pentachlorobiphenyl co-treated with 2,2',3',4,4',5-hexachlorobiphenyl co-treated with 2,4,5,2',4',5'-hexachlorobiphenyl co-treated with PCB 180] results in decreased expression of GTF2A1 mRNA (PMID 25510870)
- [2,4,4'-trichlorobiphenyl co-treated with 2,5,2',5'-tetrachlorobiphenyl co-treated with 2,4,5,2',5'-pentachlorobiphenyl co-treated with 2,2',3',4,4',5-hexachlorobiphenyl co-treated with 2,4,5,2',4',5'-hexachlorobiphenyl co-treated with PCB 180] results in increased expression of GTSE1 mRNA (PMID 25510870)
- [2,4,4'-trichlorobiphenyl co-treated with 2,5,2',5'-tetrachlorobiphenyl co-treated with 2,4,5,2',5'-pentachlorobiphenyl co-treated with 2,2',3',4,4',5-hexachlorobiphenyl co-treated with 2,4,5,2',4',5'-hexachlorobiphenyl co-treated with PCB 180] results in decreased expression of GUCA1A mRNA (PMID 25510870)
- [2,4,4'-trichlorobiphenyl co-treated with 2,5,2',5'-tetrachlorobiphenyl co-treated with 2,4,5,2',5'-pentachlorobiphenyl co-treated with 2,2',3',4,4',5-hexachlorobiphenyl co-treated with 2,4,5,2',4',5'-hexachlorobiphenyl co-treated with PCB 180] results in increased expression of GVIN1 mRNA (PMID 25510870)
- [2,4,4'-trichlorobiphenyl co-treated with 2,5,2',5'-tetrachlorobiphenyl co-treated with 2,4,5,2',5'-pentachlorobiphenyl co-treated with 2,2',3',4,4',5-hexachlorobiphenyl co-treated with 2,4,5,2',4',5'-hexachlorobiphenyl co-treated with PCB 180] results in decreased expression of H2-AA mRNA (PMID 25510870)
- [2,4,4'-trichlorobiphenyl co-treated with 2,5,2',5'-tetrachlorobiphenyl co-treated with 2,4,5,2',5'-pentachlorobiphenyl co-treated with 2,2',3',4,4',5-hexachlorobiphenyl co-treated with 2,4,5,2',4',5'-hexachlorobiphenyl co-treated with PCB 180] results in decreased expression of H2AC19 mRNA (PMID 25510870)
- [2,4,4'-trichlorobiphenyl co-treated with 2,5,2',5'-tetrachlorobiphenyl co-treated with 2,4,5,2',5'-pentachlorobiphenyl co-treated with 2,2',3',4,4',5-hexachlorobiphenyl co-treated with 2,4,5,2',4',5'-hexachlorobiphenyl co-treated with PCB 180] results in decreased expression of H2AC21 mRNA (PMID 25510870)
- [2,4,4'-trichlorobiphenyl co-treated with 2,5,2',5'-tetrachlorobiphenyl co-treated with 2,4,5,2',5'-pentachlorobiphenyl co-treated with 2,2',3',4,4',5-hexachlorobiphenyl co-treated with 2,4,5,2',4',5'-hexachlorobiphenyl co-treated with PCB 180] results in decreased expression of H2-DMB1 mRNA (PMID 25510870)
- [2,4,4'-trichlorobiphenyl co-treated with 2,5,2',5'-tetrachlorobiphenyl co-treated with 2,4,5,2',5'-pentachlorobiphenyl co-treated with 2,2',3',4,4',5-hexachlorobiphenyl co-treated with 2,4,5,2',4',5'-hexachlorobiphenyl co-treated with PCB 180] results in increased expression of H2-EB2 mRNA (PMID 25510870)
- [2,4,4'-trichlorobiphenyl co-treated with 2,5,2',5'-tetrachlorobiphenyl co-treated with 2,4,5,2',5'-pentachlorobiphenyl co-treated with 2,2',3',4,4',5-hexachlorobiphenyl co-treated with 2,4,5,2',4',5'-hexachlorobiphenyl co-treated with PCB 180] results in increased expression of H2-M5 mRNA (PMID 25510870)
- [2,4,4'-trichlorobiphenyl co-treated with 2,5,2',5'-tetrachlorobiphenyl co-treated with 2,4,5,2',5'-pentachlorobiphenyl co-treated with 2,2',3',4,4',5-hexachlorobiphenyl co-treated with 2,4,5,2',4',5'-hexachlorobiphenyl co-treated with PCB 180] results in decreased expression of H2-OB mRNA (PMID 25510870)
- [2,4,4'-trichlorobiphenyl co-treated with 2,5,2',5'-tetrachlorobiphenyl co-treated with 2,4,5,2',5'-pentachlorobiphenyl co-treated with 2,2',3',4,4',5-hexachlorobiphenyl co-treated with 2,4,5,2',4',5'-hexachlorobiphenyl co-treated with PCB 180] results in decreased expression of H2-Q10 mRNA (PMID 25510870)
- [2,4,4'-trichlorobiphenyl co-treated with 2,5,2',5'-tetrachlorobiphenyl co-treated with 2,4,5,2',5'-pentachlorobiphenyl co-treated with 2,2',3',4,4',5-hexachlorobiphenyl co-treated with 2,4,5,2',4',5'-hexachlorobiphenyl co-treated with PCB 180] results in increased expression of H3C1 mRNA (PMID 25510870)
- [2,4,4'-trichlorobiphenyl co-treated with 2,5,2',5'-tetrachlorobiphenyl co-treated with 2,4,5,2',5'-pentachlorobiphenyl co-treated with 2,2',3',4,4',5-hexachlorobiphenyl co-treated with 2,4,5,2',4',5'-hexachlorobiphenyl co-treated with PCB 180] results in decreased expression of H4C9 mRNA (PMID 25510870)
- [2,4,4'-trichlorobiphenyl co-treated with 2,5,2',5'-tetrachlorobiphenyl co-treated with 2,4,5,2',5'-pentachlorobiphenyl co-treated with 2,2',3',4,4',5-hexachlorobiphenyl co-treated with 2,4,5,2',4',5'-hexachlorobiphenyl co-treated with PCB 180] results in increased expression of HAS2 mRNA (PMID 25510870)
- [2,4,4'-trichlorobiphenyl co-treated with 2,5,2',5'-tetrachlorobiphenyl co-treated with 2,4,5,2',5'-pentachlorobiphenyl co-treated with 2,2',3',4,4',5-hexachlorobiphenyl co-treated with 2,4,5,2',4',5'-hexachlorobiphenyl co-treated with PCB 180] results in increased expression of HASPIN mRNA (PMID 25510870)
- [2,4,4'-trichlorobiphenyl co-treated with 2,5,2',5'-tetrachlorobiphenyl co-treated with 2,4,5,2',5'-pentachlorobiphenyl co-treated with 2,2',3',4,4',5-hexachlorobiphenyl co-treated with 2,4,5,2',4',5'-hexachlorobiphenyl co-treated with PCB 180] results in increased expression of HCFC1 mRNA (PMID 25510870)
- [2,4,4'-trichlorobiphenyl co-treated with 2,5,2',5'-tetrachlorobiphenyl co-treated with 2,4,5,2',5'-pentachlorobiphenyl co-treated with 2,2',3',4,4',5-hexachlorobiphenyl co-treated with 2,4,5,2',4',5'-hexachlorobiphenyl co-treated with PCB 180] results in increased expression of HCN3 mRNA (PMID 25510870)
- [2,4,4'-trichlorobiphenyl co-treated with 2,5,2',5'-tetrachlorobiphenyl co-treated with 2,4,5,2',5'-pentachlorobiphenyl co-treated with 2,2',3',4,4',5-hexachlorobiphenyl co-treated with 2,4,5,2',4',5'-hexachlorobiphenyl co-treated with PCB 180] results in decreased expression of HCRTR1 mRNA (PMID 25510870)
- [2,4,4'-trichlorobiphenyl co-treated with 2,5,2',5'-tetrachlorobiphenyl co-treated with 2,4,5,2',5'-pentachlorobiphenyl co-treated with 2,2',3',4,4',5-hexachlorobiphenyl co-treated with 2,4,5,2',4',5'-hexachlorobiphenyl co-treated with PCB 180] results in decreased expression of HDHD2 mRNA (PMID 25510870)
- [2,4,4'-trichlorobiphenyl co-treated with 2,5,2',5'-tetrachlorobiphenyl co-treated with 2,4,5,2',5'-pentachlorobiphenyl co-treated with 2,2',3',4,4',5-hexachlorobiphenyl co-treated with 2,4,5,2',4',5'-hexachlorobiphenyl co-treated with PCB 180] results in decreased expression of HDHD3 mRNA (PMID 25510870)
- [2,4,4'-trichlorobiphenyl co-treated with 2,5,2',5'-tetrachlorobiphenyl co-treated with 2,4,5,2',5'-pentachlorobiphenyl co-treated with 2,2',3',4,4',5-hexachlorobiphenyl co-treated with 2,4,5,2',4',5'-hexachlorobiphenyl co-treated with PCB 180] results in increased expression of HELZ2 mRNA (PMID 25510870)
- [2,4,4'-trichlorobiphenyl co-treated with 2,5,2',5'-tetrachlorobiphenyl co-treated with 2,4,5,2',5'-pentachlorobiphenyl co-treated with 2,2',3',4,4',5-hexachlorobiphenyl co-treated with 2,4,5,2',4',5'-hexachlorobiphenyl co-treated with PCB 180] results in decreased expression of HES3 mRNA (PMID 25510870)
- [2,4,4'-trichlorobiphenyl co-treated with 2,5,2',5'-tetrachlorobiphenyl co-treated with 2,4,5,2',5'-pentachlorobiphenyl co-treated with 2,2',3',4,4',5-hexachlorobiphenyl co-treated with 2,4,5,2',4',5'-hexachlorobiphenyl co-treated with PCB 180] results in decreased expression of HINT2 mRNA (PMID 25510870)
- [2,4,4'-trichlorobiphenyl co-treated with 2,5,2',5'-tetrachlorobiphenyl co-treated with 2,4,5,2',5'-pentachlorobiphenyl co-treated with 2,2',3',4,4',5-hexachlorobiphenyl co-treated with 2,4,5,2',4',5'-hexachlorobiphenyl co-treated with PCB 180] results in increased expression of HIRIP3 mRNA (PMID 25510870)
- [2,4,4'-trichlorobiphenyl co-treated with 2,5,2',5'-tetrachlorobiphenyl co-treated with 2,4,5,2',5'-pentachlorobiphenyl co-treated with 2,2',3',4,4',5-hexachlorobiphenyl co-treated with 2,4,5,2',4',5'-hexachlorobiphenyl co-treated with PCB 180] results in increased expression of HIVEP1 mRNA (PMID 25510870)
- [2,4,4'-trichlorobiphenyl co-treated with 2,5,2',5'-tetrachlorobiphenyl co-treated with 2,4,5,2',5'-pentachlorobiphenyl co-treated with 2,2',3',4,4',5-hexachlorobiphenyl co-treated with 2,4,5,2',4',5'-hexachlorobiphenyl co-treated with PCB 180] results in increased expression of HJURP mRNA (PMID 25510870)
- [2,4,4'-trichlorobiphenyl co-treated with 2,5,2',5'-tetrachlorobiphenyl co-treated with 2,4,5,2',5'-pentachlorobiphenyl co-treated with 2,2',3',4,4',5-hexachlorobiphenyl co-treated with 2,4,5,2',4',5'-hexachlorobiphenyl co-treated with PCB 180] results in decreased expression of HJV mRNA (PMID 25510870)
- [2,4,4'-trichlorobiphenyl co-treated with 2,5,2',5'-tetrachlorobiphenyl co-treated with 2,4,5,2',5'-pentachlorobiphenyl co-treated with 2,2',3',4,4',5-hexachlorobiphenyl co-treated with 2,4,5,2',4',5'-hexachlorobiphenyl co-treated with PCB 180] results in decreased expression of HMGA1 mRNA (PMID 25510870)
- [2,4,4'-trichlorobiphenyl co-treated with 2,5,2',5'-tetrachlorobiphenyl co-treated with 2,4,5,2',5'-pentachlorobiphenyl co-treated with 2,2',3',4,4',5-hexachlorobiphenyl co-treated with 2,4,5,2',4',5'-hexachlorobiphenyl co-treated with PCB 180] results in increased expression of HMGB2 mRNA (PMID 25510870)
- [2,4,4'-trichlorobiphenyl co-treated with 2,5,2',5'-tetrachlorobiphenyl co-treated with 2,4,5,2',5'-pentachlorobiphenyl co-treated with 2,2',3',4,4',5-hexachlorobiphenyl co-treated with 2,4,5,2',4',5'-hexachlorobiphenyl co-treated with PCB 180] results in increased expression of HMGB3 mRNA (PMID 25510870)
- [2,4,4'-trichlorobiphenyl co-treated with 2,5,2',5'-tetrachlorobiphenyl co-treated with 2,4,5,2',5'-pentachlorobiphenyl co-treated with 2,2',3',4,4',5-hexachlorobiphenyl co-treated with 2,4,5,2',4',5'-hexachlorobiphenyl co-treated with PCB 180] results in increased expression of HMMR mRNA (PMID 25510870)
- [2,4,4'-trichlorobiphenyl co-treated with 2,5,2',5'-tetrachlorobiphenyl co-treated with 2,4,5,2',5'-pentachlorobiphenyl co-treated with 2,2',3',4,4',5-hexachlorobiphenyl co-treated with 2,4,5,2',4',5'-hexachlorobiphenyl co-treated with PCB 180] results in decreased expression of HNF1A mRNA (PMID 25510870)
- [2,4,4'-trichlorobiphenyl co-treated with 2,5,2',5'-tetrachlorobiphenyl co-treated with 2,4,5,2',5'-pentachlorobiphenyl co-treated with 2,2',3',4,4',5-hexachlorobiphenyl co-treated with 2,4,5,2',4',5'-hexachlorobiphenyl co-treated with PCB 180] results in decreased expression of HNF4G mRNA (PMID 25510870)
- [2,4,4'-trichlorobiphenyl co-treated with 2,5,2',5'-tetrachlorobiphenyl co-treated with 2,4,5,2',5'-pentachlorobiphenyl co-treated with 2,2',3',4,4',5-hexachlorobiphenyl co-treated with 2,4,5,2',4',5'-hexachlorobiphenyl co-treated with PCB 180] results in increased expression of HNRNPDL mRNA (PMID 25510870)
- [2,4,4'-trichlorobiphenyl co-treated with 2,5,2',5'-tetrachlorobiphenyl co-treated with 2,4,5,2',5'-pentachlorobiphenyl co-treated with 2,2',3',4,4',5-hexachlorobiphenyl co-treated with 2,4,5,2',4',5'-hexachlorobiphenyl co-treated with PCB 180] results in decreased expression of HOXA11OS mRNA (PMID 25510870)
- [2,4,4'-trichlorobiphenyl co-treated with 2,5,2',5'-tetrachlorobiphenyl co-treated with 2,4,5,2',5'-pentachlorobiphenyl co-treated with 2,2',3',4,4',5-hexachlorobiphenyl co-treated with 2,4,5,2',4',5'-hexachlorobiphenyl co-treated with PCB 180] results in decreased expression of HOXD1 mRNA (PMID 25510870)
- [2,4,4'-trichlorobiphenyl co-treated with 2,5,2',5'-tetrachlorobiphenyl co-treated with 2,4,5,2',5'-pentachlorobiphenyl co-treated with 2,2',3',4,4',5-hexachlorobiphenyl co-treated with 2,4,5,2',4',5'-hexachlorobiphenyl co-treated with PCB 180] results in decreased expression of HPCAL4 mRNA (PMID 25510870)
- [2,4,4'-trichlorobiphenyl co-treated with 2,5,2',5'-tetrachlorobiphenyl co-treated with 2,4,5,2',5'-pentachlorobiphenyl co-treated with 2,2',3',4,4',5-hexachlorobiphenyl co-treated with 2,4,5,2',4',5'-hexachlorobiphenyl co-treated with PCB 180] results in decreased expression of HRH3 mRNA (PMID 25510870)
- [2,4,4'-trichlorobiphenyl co-treated with 2,5,2',5'-tetrachlorobiphenyl co-treated with 2,4,5,2',5'-pentachlorobiphenyl co-treated with 2,2',3',4,4',5-hexachlorobiphenyl co-treated with 2,4,5,2',4',5'-hexachlorobiphenyl co-treated with PCB 180] results in decreased expression of HS3ST1 mRNA (PMID 25510870)
- [2,4,4'-trichlorobiphenyl co-treated with 2,5,2',5'-tetrachlorobiphenyl co-treated with 2,4,5,2',5'-pentachlorobiphenyl co-treated with 2,2',3',4,4',5-hexachlorobiphenyl co-treated with 2,4,5,2',4',5'-hexachlorobiphenyl co-treated with PCB 180] results in decreased expression of HS3ST2 mRNA (PMID 25510870)
- [2,4,4'-trichlorobiphenyl co-treated with 2,5,2',5'-tetrachlorobiphenyl co-treated with 2,4,5,2',5'-pentachlorobiphenyl co-treated with 2,2',3',4,4',5-hexachlorobiphenyl co-treated with 2,4,5,2',4',5'-hexachlorobiphenyl co-treated with PCB 180] results in increased expression of HSD11B2 mRNA (PMID 25510870)
- [2,4,4'-trichlorobiphenyl co-treated with 2,5,2',5'-tetrachlorobiphenyl co-treated with 2,4,5,2',5'-pentachlorobiphenyl co-treated with 2,2',3',4,4',5-hexachlorobiphenyl co-treated with 2,4,5,2',4',5'-hexachlorobiphenyl co-treated with PCB 180] results in decreased expression of HSF3 mRNA (PMID 25510870)
- [2,4,4'-trichlorobiphenyl co-treated with 2,5,2',5'-tetrachlorobiphenyl co-treated with 2,4,5,2',5'-pentachlorobiphenyl co-treated with 2,2',3',4,4',5-hexachlorobiphenyl co-treated with 2,4,5,2',4',5'-hexachlorobiphenyl co-treated with PCB 180] results in decreased expression of HTR1B mRNA (PMID 25510870)
- [2,4,4'-trichlorobiphenyl co-treated with 2,5,2',5'-tetrachlorobiphenyl co-treated with 2,4,5,2',5'-pentachlorobiphenyl co-treated with 2,2',3',4,4',5-hexachlorobiphenyl co-treated with 2,4,5,2',4',5'-hexachlorobiphenyl co-treated with PCB 180] results in decreased expression of HTR2C mRNA (PMID 25510870)
- [2,4,4'-trichlorobiphenyl co-treated with 2,5,2',5'-tetrachlorobiphenyl co-treated with 2,4,5,2',5'-pentachlorobiphenyl co-treated with 2,2',3',4,4',5-hexachlorobiphenyl co-treated with 2,4,5,2',4',5'-hexachlorobiphenyl co-treated with PCB 180] results in decreased expression of HTR4 mRNA (PMID 25510870)
- [2,4,4'-trichlorobiphenyl co-treated with 2,5,2',5'-tetrachlorobiphenyl co-treated with 2,4,5,2',5'-pentachlorobiphenyl co-treated with 2,2',3',4,4',5-hexachlorobiphenyl co-treated with 2,4,5,2',4',5'-hexachlorobiphenyl co-treated with PCB 180] results in increased expression of HUNK mRNA (PMID 25510870)
- [2,4,4'-trichlorobiphenyl co-treated with 2,5,2',5'-tetrachlorobiphenyl co-treated with 2,4,5,2',5'-pentachlorobiphenyl co-treated with 2,2',3',4,4',5-hexachlorobiphenyl co-treated with 2,4,5,2',4',5'-hexachlorobiphenyl co-treated with PCB 180] results in decreased expression of IAPP mRNA (PMID 25510870)
- [2,4,4'-trichlorobiphenyl co-treated with 2,5,2',5'-tetrachlorobiphenyl co-treated with 2,4,5,2',5'-pentachlorobiphenyl co-treated with 2,2',3',4,4',5-hexachlorobiphenyl co-treated with 2,4,5,2',4',5'-hexachlorobiphenyl co-treated with PCB 180] results in decreased expression of ICE2 mRNA (PMID 25510870)
- [2,4,4'-trichlorobiphenyl co-treated with 2,5,2',5'-tetrachlorobiphenyl co-treated with 2,4,5,2',5'-pentachlorobiphenyl co-treated with 2,2',3',4,4',5-hexachlorobiphenyl co-treated with 2,4,5,2',4',5'-hexachlorobiphenyl co-treated with PCB 180] results in decreased expression of IFIH1 mRNA (PMID 25510870)
- [2,4,4'-trichlorobiphenyl co-treated with 2,5,2',5'-tetrachlorobiphenyl co-treated with 2,4,5,2',5'-pentachlorobiphenyl co-treated with 2,2',3',4,4',5-hexachlorobiphenyl co-treated with 2,4,5,2',4',5'-hexachlorobiphenyl co-treated with PCB 180] results in decreased expression of IFNA13 mRNA (PMID 25510870)
- [2,4,4'-trichlorobiphenyl co-treated with 2,5,2',5'-tetrachlorobiphenyl co-treated with 2,4,5,2',5'-pentachlorobiphenyl co-treated with 2,2',3',4,4',5-hexachlorobiphenyl co-treated with 2,4,5,2',4',5'-hexachlorobiphenyl co-treated with PCB 180] results in decreased expression of IFT88OS mRNA (PMID 25510870)
- [2,4,4'-trichlorobiphenyl co-treated with 2,5,2',5'-tetrachlorobiphenyl co-treated with 2,4,5,2',5'-pentachlorobiphenyl co-treated with 2,2',3',4,4',5-hexachlorobiphenyl co-treated with 2,4,5,2',4',5'-hexachlorobiphenyl co-treated with PCB 180] results in increased expression of IGF1OS mRNA (PMID 25510870)
- [2,4,4'-trichlorobiphenyl co-treated with 2,5,2',5'-tetrachlorobiphenyl co-treated with 2,4,5,2',5'-pentachlorobiphenyl co-treated with 2,2',3',4,4',5-hexachlorobiphenyl co-treated with 2,4,5,2',4',5'-hexachlorobiphenyl co-treated with PCB 180] results in increased expression of IGFBPL1 mRNA (PMID 25510870)
- [2,4,4'-trichlorobiphenyl co-treated with 2,5,2',5'-tetrachlorobiphenyl co-treated with 2,4,5,2',5'-pentachlorobiphenyl co-treated with 2,2',3',4,4',5-hexachlorobiphenyl co-treated with 2,4,5,2',4',5'-hexachlorobiphenyl co-treated with PCB 180] results in decreased expression of IGKV6-20 mRNA (PMID 25510870)
- [2,4,4'-trichlorobiphenyl co-treated with 2,5,2',5'-tetrachlorobiphenyl co-treated with 2,4,5,2',5'-pentachlorobiphenyl co-treated with 2,2',3',4,4',5-hexachlorobiphenyl co-treated with 2,4,5,2',4',5'-hexachlorobiphenyl co-treated with PCB 180] results in increased expression of IGSF10 mRNA (PMID 25510870)
- [2,4,4'-trichlorobiphenyl co-treated with 2,5,2',5'-tetrachlorobiphenyl co-treated with 2,4,5,2',5'-pentachlorobiphenyl co-treated with 2,2',3',4,4',5-hexachlorobiphenyl co-treated with 2,4,5,2',4',5'-hexachlorobiphenyl co-treated with PCB 180] results in increased expression of IGSF9 mRNA (PMID 25510870)
- [2,4,4'-trichlorobiphenyl co-treated with 2,5,2',5'-tetrachlorobiphenyl co-treated with 2,4,5,2',5'-pentachlorobiphenyl co-treated with 2,2',3',4,4',5-hexachlorobiphenyl co-treated with 2,4,5,2',4',5'-hexachlorobiphenyl co-treated with PCB 180] results in decreased expression of IGSF9B mRNA (PMID 25510870)
- [2,4,4'-trichlorobiphenyl co-treated with 2,5,2',5'-tetrachlorobiphenyl co-treated with 2,4,5,2',5'-pentachlorobiphenyl co-treated with 2,2',3',4,4',5-hexachlorobiphenyl co-treated with 2,4,5,2',4',5'-hexachlorobiphenyl co-treated with PCB 180] results in decreased expression of IL17D mRNA (PMID 25510870)
- [2,4,4'-trichlorobiphenyl co-treated with 2,5,2',5'-tetrachlorobiphenyl co-treated with 2,4,5,2',5'-pentachlorobiphenyl co-treated with 2,2',3',4,4',5-hexachlorobiphenyl co-treated with 2,4,5,2',4',5'-hexachlorobiphenyl co-treated with PCB 180] results in decreased expression of IL17RB mRNA (PMID 25510870)
- [2,4,4'-trichlorobiphenyl co-treated with 2,5,2',5'-tetrachlorobiphenyl co-treated with 2,4,5,2',5'-pentachlorobiphenyl co-treated with 2,2',3',4,4',5-hexachlorobiphenyl co-treated with 2,4,5,2',4',5'-hexachlorobiphenyl co-treated with PCB 180] results in decreased expression of IL1RAPL1 mRNA (PMID 25510870)
- [2,4,4'-trichlorobiphenyl co-treated with 2,5,2',5'-tetrachlorobiphenyl co-treated with 2,4,5,2',5'-pentachlorobiphenyl co-treated with 2,2',3',4,4',5-hexachlorobiphenyl co-treated with 2,4,5,2',4',5'-hexachlorobiphenyl co-treated with PCB 180] results in decreased expression of IL23A mRNA (PMID 25510870)
- [2,4,4'-trichlorobiphenyl co-treated with 2,5,2',5'-tetrachlorobiphenyl co-treated with 2,4,5,2',5'-pentachlorobiphenyl co-treated with 2,2',3',4,4',5-hexachlorobiphenyl co-treated with 2,4,5,2',4',5'-hexachlorobiphenyl co-treated with PCB 180] results in increased expression of IL2RA mRNA (PMID 25510870)
- [2,4,4'-trichlorobiphenyl co-treated with 2,5,2',5'-tetrachlorobiphenyl co-treated with 2,4,5,2',5'-pentachlorobiphenyl co-treated with 2,2',3',4,4',5-hexachlorobiphenyl co-treated with 2,4,5,2',4',5'-hexachlorobiphenyl co-treated with PCB 180] results in increased expression of IL2RB mRNA (PMID 25510870)
- [2,4,4'-trichlorobiphenyl co-treated with 2,5,2',5'-tetrachlorobiphenyl co-treated with 2,4,5,2',5'-pentachlorobiphenyl co-treated with 2,2',3',4,4',5-hexachlorobiphenyl co-treated with 2,4,5,2',4',5'-hexachlorobiphenyl co-treated with PCB 180] results in decreased expression of IL4RA mRNA (PMID 25510870)
- [2,4,5,2',4',5'-hexachlorobiphenyl co-treated with PCB 180 co-treated with 2,4,5,2',5'-pentachlorobiphenyl] inhibits the reaction [Lipopolysaccharides results in increased expression of IL6 mRNA] (PMID 26141388)
- [2,4,5,2',4',5'-hexachlorobiphenyl co-treated with PCB 180 co-treated with 2,4,5,2',5'-pentachlorobiphenyl] inhibits the reaction [Lipopolysaccharides results in increased secretion of IL6 protein] (PMID 26141388)
- [2,4,5,2',5'-pentachlorobiphenyl co-treated with 2,4,5,2',4',5'-hexachlorobiphenyl co-treated with PCB 180] results in increased expression of IL6 mRNA (PMID 24978599)
- [2,4,5,2',5'-pentachlorobiphenyl co-treated with 2,4,5,2',4',5'-hexachlorobiphenyl] inhibits the reaction [Lipopolysaccharides results in increased expression of IL6 mRNA] (PMID 26141388)
- [2,4,5,2',5'-pentachlorobiphenyl co-treated with 2,4,5,2',4',5'-hexachlorobiphenyl] inhibits the reaction [Lipopolysaccharides results in increased secretion of IL6 protein] (PMID 26141388)
- [2,4,5,2',5'-pentachlorobiphenyl co-treated with PCB 180] inhibits the reaction [Lipopolysaccharides results in increased expression of IL6 mRNA] (PMID 26141388)
- [2,4,5,2',5'-pentachlorobiphenyl co-treated with PCB 180] inhibits the reaction [Lipopolysaccharides results in increased secretion of IL6 protein] (PMID 26141388)
- [2,4,4'-trichlorobiphenyl co-treated with 2,5,2',5'-tetrachlorobiphenyl co-treated with 2,4,5,2',5'-pentachlorobiphenyl co-treated with 2,2',3',4,4',5-hexachlorobiphenyl co-treated with 2,4,5,2',4',5'-hexachlorobiphenyl co-treated with PCB 180] results in decreased expression of IL7 mRNA (PMID 25510870)
- [2,4,4'-trichlorobiphenyl co-treated with 2,5,2',5'-tetrachlorobiphenyl co-treated with 2,4,5,2',5'-pentachlorobiphenyl co-treated with 2,2',3',4,4',5-hexachlorobiphenyl co-treated with 2,4,5,2',4',5'-hexachlorobiphenyl co-treated with PCB 180] results in decreased expression of ILRUN mRNA (PMID 25510870)
- [2,4,4'-trichlorobiphenyl co-treated with 2,5,2',5'-tetrachlorobiphenyl co-treated with 2,4,5,2',5'-pentachlorobiphenyl co-treated with 2,2',3',4,4',5-hexachlorobiphenyl co-treated with 2,4,5,2',4',5'-hexachlorobiphenyl co-treated with PCB 180] results in increased expression of INCENP mRNA (PMID 25510870)
- [2,4,4'-trichlorobiphenyl co-treated with 2,5,2',5'-tetrachlorobiphenyl co-treated with 2,4,5,2',5'-pentachlorobiphenyl co-treated with 2,2',3',4,4',5-hexachlorobiphenyl co-treated with 2,4,5,2',4',5'-hexachlorobiphenyl co-treated with PCB 180] results in increased expression of ING5 mRNA (PMID 25510870)
- [2,4,4'-trichlorobiphenyl co-treated with 2,5,2',5'-tetrachlorobiphenyl co-treated with 2,4,5,2',5'-pentachlorobiphenyl co-treated with 2,2',3',4,4',5-hexachlorobiphenyl co-treated with 2,4,5,2',4',5'-hexachlorobiphenyl co-treated with PCB 180] results in decreased expression of INHBE mRNA (PMID 25510870)
- [2,4,4'-trichlorobiphenyl co-treated with 2,5,2',5'-tetrachlorobiphenyl co-treated with 2,4,5,2',5'-pentachlorobiphenyl co-treated with 2,2',3',4,4',5-hexachlorobiphenyl co-treated with 2,4,5,2',4',5'-hexachlorobiphenyl co-treated with PCB 180] results in increased expression of INO80D mRNA (PMID 25510870)
- [2,4,4'-trichlorobiphenyl co-treated with 2,5,2',5'-tetrachlorobiphenyl co-treated with 2,4,5,2',5'-pentachlorobiphenyl co-treated with 2,2',3',4,4',5-hexachlorobiphenyl co-treated with 2,4,5,2',4',5'-hexachlorobiphenyl co-treated with PCB 180] results in decreased expression of INPP4A mRNA (PMID 25510870)
- [2,4,4'-trichlorobiphenyl co-treated with 2,5,2',5'-tetrachlorobiphenyl co-treated with 2,4,5,2',5'-pentachlorobiphenyl co-treated with 2,2',3',4,4',5-hexachlorobiphenyl co-treated with 2,4,5,2',4',5'-hexachlorobiphenyl co-treated with PCB 180] results in decreased expression of INPP5A mRNA (PMID 25510870)
- [2,4,4'-trichlorobiphenyl co-treated with 2,5,2',5'-tetrachlorobiphenyl co-treated with 2,4,5,2',5'-pentachlorobiphenyl co-treated with 2,2',3',4,4',5-hexachlorobiphenyl co-treated with 2,4,5,2',4',5'-hexachlorobiphenyl co-treated with PCB 180] results in increased expression of INSM1 mRNA (PMID 25510870)
- [2,4,4'-trichlorobiphenyl co-treated with 2,5,2',5'-tetrachlorobiphenyl co-treated with 2,4,5,2',5'-pentachlorobiphenyl co-treated with 2,2',3',4,4',5-hexachlorobiphenyl co-treated with 2,4,5,2',4',5'-hexachlorobiphenyl co-treated with PCB 180] results in increased expression of INSM2 mRNA (PMID 25510870)
- [2,4,4'-trichlorobiphenyl co-treated with 2,5,2',5'-tetrachlorobiphenyl co-treated with 2,4,5,2',5'-pentachlorobiphenyl co-treated with 2,2',3',4,4',5-hexachlorobiphenyl co-treated with 2,4,5,2',4',5'-hexachlorobiphenyl co-treated with PCB 180] results in increased expression of INTS11 mRNA (PMID 25510870)
- [2,4,4'-trichlorobiphenyl co-treated with 2,5,2',5'-tetrachlorobiphenyl co-treated with 2,4,5,2',5'-pentachlorobiphenyl co-treated with 2,2',3',4,4',5-hexachlorobiphenyl co-treated with 2,4,5,2',4',5'-hexachlorobiphenyl co-treated with PCB 180] results in increased expression of INTS7 mRNA (PMID 25510870)
- [2,4,4'-trichlorobiphenyl co-treated with 2,5,2',5'-tetrachlorobiphenyl co-treated with 2,4,5,2',5'-pentachlorobiphenyl co-treated with 2,2',3',4,4',5-hexachlorobiphenyl co-treated with 2,4,5,2',4',5'-hexachlorobiphenyl co-treated with PCB 180] results in increased expression of INTU mRNA (PMID 25510870)
- [2,4,4'-trichlorobiphenyl co-treated with 2,5,2',5'-tetrachlorobiphenyl co-treated with 2,4,5,2',5'-pentachlorobiphenyl co-treated with 2,2',3',4,4',5-hexachlorobiphenyl co-treated with 2,4,5,2',4',5'-hexachlorobiphenyl co-treated with PCB 180] results in decreased expression of IPCEF1 mRNA (PMID 25510870)
- [2,4,4'-trichlorobiphenyl co-treated with 2,5,2',5'-tetrachlorobiphenyl co-treated with 2,4,5,2',5'-pentachlorobiphenyl co-treated with 2,2',3',4,4',5-hexachlorobiphenyl co-treated with 2,4,5,2',4',5'-hexachlorobiphenyl co-treated with PCB 180] results in decreased expression of IPW mRNA (PMID 25510870)
- [2,4,4'-trichlorobiphenyl co-treated with 2,5,2',5'-tetrachlorobiphenyl co-treated with 2,4,5,2',5'-pentachlorobiphenyl co-treated with 2,2',3',4,4',5-hexachlorobiphenyl co-treated with 2,4,5,2',4',5'-hexachlorobiphenyl co-treated with PCB 180] results in increased expression of IQGAP3 mRNA (PMID 25510870)
- [2,4,4'-trichlorobiphenyl co-treated with 2,5,2',5'-tetrachlorobiphenyl co-treated with 2,4,5,2',5'-pentachlorobiphenyl co-treated with 2,2',3',4,4',5-hexachlorobiphenyl co-treated with 2,4,5,2',4',5'-hexachlorobiphenyl co-treated with PCB 180] results in decreased expression of IQSEC3 mRNA (PMID 25510870)
- [2,4,4'-trichlorobiphenyl co-treated with 2,5,2',5'-tetrachlorobiphenyl co-treated with 2,4,5,2',5'-pentachlorobiphenyl co-treated with 2,2',3',4,4',5-hexachlorobiphenyl co-treated with 2,4,5,2',4',5'-hexachlorobiphenyl co-treated with PCB 180] results in decreased expression of IRAG1 mRNA (PMID 25510870)
- [2,4,4'-trichlorobiphenyl co-treated with 2,5,2',5'-tetrachlorobiphenyl co-treated with 2,4,5,2',5'-pentachlorobiphenyl co-treated with 2,2',3',4,4',5-hexachlorobiphenyl co-treated with 2,4,5,2',4',5'-hexachlorobiphenyl co-treated with PCB 180] results in decreased expression of IRAK2 mRNA (PMID 25510870)
- [2,4,4'-trichlorobiphenyl co-treated with 2,5,2',5'-tetrachlorobiphenyl co-treated with 2,4,5,2',5'-pentachlorobiphenyl co-treated with 2,2',3',4,4',5-hexachlorobiphenyl co-treated with 2,4,5,2',4',5'-hexachlorobiphenyl co-treated with PCB 180] results in decreased expression of IRS3 mRNA (PMID 25510870)
- [2,4,4'-trichlorobiphenyl co-treated with 2,5,2',5'-tetrachlorobiphenyl co-treated with 2,4,5,2',5'-pentachlorobiphenyl co-treated with 2,2',3',4,4',5-hexachlorobiphenyl co-treated with 2,4,5,2',4',5'-hexachlorobiphenyl co-treated with PCB 180] results in decreased expression of ISCA1 mRNA (PMID 25510870)
- [2,4,4'-trichlorobiphenyl co-treated with 2,5,2',5'-tetrachlorobiphenyl co-treated with 2,4,5,2',5'-pentachlorobiphenyl co-treated with 2,2',3',4,4',5-hexachlorobiphenyl co-treated with 2,4,5,2',4',5'-hexachlorobiphenyl co-treated with PCB 180] results in decreased expression of ISM2 mRNA (PMID 25510870)
- [2,4,4'-trichlorobiphenyl co-treated with 2,5,2',5'-tetrachlorobiphenyl co-treated with 2,4,5,2',5'-pentachlorobiphenyl co-treated with 2,2',3',4,4',5-hexachlorobiphenyl co-treated with 2,4,5,2',4',5'-hexachlorobiphenyl co-treated with PCB 180] results in increased expression of ITGA4 mRNA (PMID 25510870)
